MDH1B (Homo sapiens): relations recorded in Recon X
Pathway Commons derived these pairs by rule from the database's reactions. Any PMIDs belong to those reactions, and may not test the pair.

MDH1B catalyses a step that follows the step catalysed by ABCD1 [PMID 9933076, 14598172, 15565635]; ACLY [PMID 2295639, 9933076, 15565635]; CLYBL [PMID 9933076, 11741334, 15565635]; FASN [PMID 4424886, 4441366, 5099217, 8329439, 9933076, 10585886 and 4 more]; FH [PMID 9933076, 15565635]; GOT1 [PMID 2225456, 3346220, 6930651, 9933076, 15565635, 15758220]; SLC25A10 [PMID 4441366, 9933076, 14598172, 15565635]; SLC25A11 [PMID 9933076, 14598172, 15565635].
MDH1B catalyses a step that precedes the step catalysed by FASN [PMID 4424886, 4441366, 5099217, 8329439, 9933076, 10585886 and 4 more]; FH [PMID 9933076, 15565635]; GOT1 [PMID 2225456, 3346220, 6930651, 9933076, 15565635, 15758220]; ME1 [PMID 1993674, 9933076, 15565635]; PCK1 [PMID 8325643, 9933076, 15565635, 17211624, 17888579, 17888580]; SLC25A10 [PMID 4441366, 9933076, 14598172, 15565635]; SLC25A11 [PMID 9933076, 14598172, 15565635].
MDH1B controls consumption of (S)-3-sulfonatolactate(2-) [PMID 3346220, 15758220]; (S)-malate(2-) [PMID 9933076, 15565635]; 3-sulfonatopyruvate(2-) [PMID 3346220, 15758220]; Oxaloacetate [PMID 9933076, 15565635].
MDH1B controls production of (S)-3-sulfonatolactate(2-) [PMID 3346220, 15758220]; (S)-malate(2-) [PMID 9933076, 15565635]; 3-sulfonatopyruvate(2-) [PMID 3346220, 15758220]; Oxaloacetate [PMID 9933076, 15565635].